Possible Homo sapiens genes, matched automatically to the figure's text: C2, MTOR, CD46, C5

Caption: The complement cascade and key canonical and non-canonical activities. Liver-derived complement circulating in blood and the lymph can be activated through three pathways (of which two have PPR activity): the classical, lectin and alternative pathway. The initial deposition of C3b or C3b(H2O), generated by the so-called ‘tick over’ reaction, onto an activating target also initiates a positive feedback amplification loop. The formation of C3 convertases triggered by serum complement pathogen recognition then induces cleavage activation of C3 into C3a and C3b. Subsequent C5 convertase formation activates C5 into C5a and C5b, with surface-bound C5b triggering the formation and insertion of the lytic MAC into pathogen or target membranes. C3b opsonizes and tags targets for removal by scavenger cells. Receptors for complement activation fragments, such as the anaphylatoxin receptors C3a receptor (C3aR) and C5aR1/2, and the C3b receptor CD46 mediate the induction of the general inflammatory reaction (vasodilation, neutrophil, mast cell and macrophage influx and activation, etc.) which together then lead to pathogen removal as key canonical complement function. (Mostly) local complement activities are major contributors to generative and re-generative tissue processes as they mediate normal tissue development, homeostasis and repair upon insult. This non-canonical role for complement emerged as a major driver of normal central nervous system (CNS) and brain development and physiology (see text for details). The unexpected presence of a cell-intrinsic and intracellularly activated and functioning complement system, the complosome, connects the complement system now also tightly with the control of single cell metabolism (see text for details). To keep the schematic concise and accessible, we focused on the key complement components and functions discussed in this review and have, thus, omitted many other complement factors (receptors, regulators, etc.) and activities as well as the proteases that can activate C3 and C5 in a C3/C5 convertase-independent fashion (). Ampl. loop, amplification loop; MAC, membrane attack complex; MASPs, mannose binding lectin-associated serine proteases; migr., migration; mTOR, mammalian target of rapamycin; OXPHOS, oxidative phosphorylation; PRR, pattern-recognition receptor; PW, pathway; synth., synthesis.
Paper: Complement Has Brains—Do Intracellular Complement and Immunometabolism Cooperate in Tissue Homeostasis and Behavior?. Natalia Kunz, et al. Front Immunol. 2021;12:629986. PMC7946832, F1
Pathway figure: Complement cascade and key canonical and non-canonical activities
